MNXR199214: UDP-Gal:Fuc alpha1->2Gal alpha1->3-galactosyltransferase

Reaction: UDP (MNXM1102130) + Globo-B (MNXM1566192) = globo H (MNXM13344) + UDP-D-galactose (MNXM741191)
Not balanced or not checked.
Compounds:
- UDP (MNXM1102130; keggG:G10619)
- Globo-B (MNXM1566192; keggG:G13341)
- globo H (MNXM13344; metacycM:Globo-H), C57H99N2O32*, charge 0, SMILES [*]C(=O)N[C@@H](CO[C@@H]1O[C@H](CO)[C@@H](O[C@@H]2O[C@H](CO)[C@H](O[C@H]3O[C@H](CO)[C@H](O)[C@H](O[C@@H]4O[C@H](CO)[C@H](O)[C@H](O[C@@H]5O[C@H](CO)[C@H](O)[C@H](O)[C@H]5O[C@H]5O[C@@H](C)[C@@H](O)[C@@H](O)[C@@H]5O)[C@H]4NC(C)=O)[C@H]3O)[C@H](O)[C@H]2O)[C@H](O)[C@H]1O)[C@H](O)/C=C/CCCCCCCCCCCCC
- UDP-D-galactose (MNXM741191; keggG:G10609)
EC numbers: 2.4.1.37 (fucosylgalactoside 3-alpha-galactosyltransferase)

The same reaction in each source database:
- KEGG R13172 (UDP-Gal:Fuc alpha1->2Gal alpha1->3-galactosyltransferase): Globo-H + UDP-D-galactose <=> Globo-B + UDP
